Symptomatic generalized epilepsies
KEGG disease H00577
Category: Nervous system disease

Symptomatic generalized epilepsies are considered the consequence of a known or suspected disorder of the central nervous system. They include West syndrome, Lennox-Gastaut syndrome, Dravet syndrome, Epilepsy with myoclonic-astatic seizures, Early myoclonic encephalopathy, Early infantile epileptic encephalopathy, and other symptomatic generalized epilepsies.

[Genes]
- (RMFSL) BRAT1 (BRCA1 associated ATM activator 1)
- (EPILX) SYN1 (synapsin I)

[Subgroups]
- Dravet syndrome
- Epilepsy with myoclonic-astatic seizures
- Early myoclonic encephalopathy
- Early infantile epileptic encephalopathy
- Rigidity and multifocal seizure syndrome, lethal neonatal (RMFSL)
- Epilepsy, X-linked, with variable learning disabilities and behavior disorders (EPILX)

[Classification]
- Human diseases in ICD-11 classification > 08 Diseases of the nervous system > Epilepsy or seizures > 8A61  Genetic or presumed genetic syndromes primarily expressed as epilepsy

[Cross-references]
- ICD-11: 8A61
- MeSH: D004829
- OMIM: 614498 300491

[References]
- Proposal for revised classification of epilepsies and epileptic syndromes. Commission on Classification and Terminology of the International League Against  Epilepsy. Epilepsia 30:389-99 (1989) PMID:2502382
- Berg AT et al. Revised terminology and concepts for organization of seizures and epilepsies: report of the ILAE Commission on Classification and Terminology, 2005-2009. Epilepsia 51:676-85 (2010) doi:10.1111/j.1528-1167.2010.02522.x
- Straussberg R et al. Lethal neonatal rigidity and multifocal seizure syndrome--report of another family with a BRAT1 mutation. Eur J Paediatr Neurol 19:240-2 (2015) PMID:25500575 [RMFSL]
- Garcia CC et al. Identification of a mutation in synapsin I, a synaptic vesicle protein, in a family with epilepsy. J Med Genet 41:183-6 (2004) PMID:14985377 [EPILX]
